# Enterobacteria phage head completion protein
KEGG ortholog K26964
Symbol: W

Pathways:
  Virion - Bacteriophage lambda (map03258)

Functional classification:
  KEGG Orthology (KO) > Brite Hierarchies > Viral protein families > Viral proteins
  Viral proteins > dsDNA viruses (phages) > Escherichia phage

References:
  Murialdo H et al. The product of the bacteriophage lambda W gene: purification and properties. Biochem Cell Biol 81:307-15 (2003) PMID:14569303
  Cardarelli L et al. Phages have adapted the same protein fold to fulfill multiple functions in virion assembly. Proc Natl Acad Sci U S A 107:14384-9 (2010) PMID:20660769
